EC 1.8.3.3: glutathione oxidase (BRENDA)
Reaction: 2 glutathione +
Synonyms: flavin adenine dinucleotide-linked sulfhydryl oxidase, flavin-dependent sulfhydryl oxidase, flavin-linked sulfhydryl oxidase, glutathione sulfhydryl oxidase, GSH oxidase >, GSH sulfhydryl oxidase, oxidase, glutathione, protein pB119L, Sox1, sulfhydryl oxidase
KEGG pathways: Glutathione metabolism

Protein:
- Rattus norvegicus, Penicillium sp., Homo sapiens, African swine fever virus, unidentified [Ostrowski 1980, Huang 1994, Compagnone 1993, Farrell 2005, Rodriguez 2006, Greenblatt 2009, Chauhan 2012]
- K-6-5; Penicillium sp., Penicillium sp. K-6-5 [Kusakaba 1982]
- not: molds belonging to Rhizopus and Mucor; no activity in Mucor sp., no activity in Rhizopus sp. [Kusakabe 1983]
- overview; Aspergillus sp., Fusarium sp., Penicillium sp. [Kusakabe 1983]
- AO090102000564 (Q2UA33); Aspergillus oryzae, Aspergillus oryzae ATCC 42149 [Faccio 2010]

Natural substrates and products:
- glutathione + O2 -> glutathione disulfide + H2O2; Penicillium sp., Penicillium sp. K-6-5 [Kusakaba 1982]
- glutathione + O2 -> glutathione disulfide + H2O2 (measurement of H2O2 in vivo via microelectrodes with immobilized enzyme); Penicillium sp. [Compagnone 1993]
- glutathione + O2 -> glutathione disulfide + H2O2 (measurement of glutathione in vivo via microelectrodes with immobilized enzyme); Penicillium sp. [Huang 1994]

Substrates and products:
- ALT-2074, a catalytic mimic of glutathione oxidase, inhibits human cytochrome P450 3A isoforms in vitro; Homo sapiens [Greenblatt 2009]
- D-penicilamine and coenzyme A are no substrates; Penicillium sp. [Compagnone 1993]
- no other amio acids but D- and L-cysteine serve as substrate; Penicillium sp., Penicillium sp. K-6-5 [Kusakaba 1982]
- not: D,L-homocysteine; Rattus norvegicus [Ostrowski 1980]
- 2 2-mercaptoethanol + O2 -> (ethyldisulfanyl)ethane + H2O2; Aspergillus oryzae [Faccio 2010]
- 2 D-Cys + O2 -> D-cystine + H2O2; Aspergillus oryzae [Faccio 2010]
- 2 dithiothreitol + O2 -> dithiothreitol disulfide + H2O2; Aspergillus oryzae [Faccio 2010]
- 2 glutathione + O2 -> glutathione disulfide + H2O2; Aspergillus oryzae [Faccio 2010]
- 2 L-Cys + O2 -> L-cystine + H2O2; Aspergillus oryzae [Faccio 2010]
- 2-mercaptoethanol + O2 -> mercaptoethanol disulfide; Rattus norvegicus [Ostrowski 1980]
- 2-mercaptoethanol + O2 -> mercaptoethanol disulfide (19% of the activity with glutathione); Penicillium sp. [Compagnone 1993]
- 2-mercaptoethanol + O2 <=> mercaptoethanol disulfide (slowly); Penicillium sp. [Kusakaba 1982]
- cysteamine + O2 -> ? (slowly); Penicillium sp. [Kusakaba 1982]
- cysteine-glycine + O2 -> ? (enzyme immobilized on microelectrode sensor); Penicillium sp. [Huang 1994]
- D-cysteine + O2 -> D-cystine (low activity); Penicillium sp. [Compagnone 1993]
- D-cysteine + O2 -> D-cystine (slowly); Penicillium sp. [Kusakaba 1982]
- dithiothreitol + cytochrome c -> dithiothreitol disulfide + reduced cytochrome c; Homo sapiens [Farrell 2005]
- dithiothreitol + O2 -> ?; Rattus norvegicus [Ostrowski 1980]
- dithiothreitol + O2 -> ? (38% of the activity with glutathione); Penicillium sp. [Compagnone 1993]
- dithiothreitol + O2 -> ? (low activity); Penicillium sp. [Kusakaba 1982]
- dithiothreitol + O2 -> dithiothreitol disulfide + H2O2; Homo sapiens, African swine fever virus [Farrell 2005, Rodriguez 2006]
- glutathione + O2 -> glutathione disulfide + H2O2; Aspergillus sp., Penicillium sp., Fusarium sp., Rattus norvegicus [Kusakabe 1983, Ostrowski 1980]
- glutathione + O2 -> glutathione disulfide + H2O2 (enzyme immobilized on microsensor); Penicillium sp. [Huang 1994, Compagnone 1993]
- L-cysteine + O2 -> L-cystine; Rattus norvegicus, Penicillium sp., Penicillium sp. K-6-5 [Ostrowski 1980, Kusakaba 1982]
- L-cysteine + O2 -> L-cystine (low activity); Penicillium sp. [Compagnone 1993]
- L-cysteine ethyl ester + O2 -> L-cystine diethyl ester (low activity); Penicillium sp. [Compagnone 1993]
- L-cysteine methyl ester + O2 -> L-cystine dimethyl ester (slowly); Penicillium sp., Penicillium sp. K-6-5 [Kusakaba 1982]
- N-acetyl-L-cysteine + O2 -> N,N'-diacetyl-L-cystine (low activity); Penicillium sp. [Compagnone 1993]
- N-acetyl-L-cysteine + O2 -> N,N'-diacetyl-L-cystine (slowly); Penicillium sp., Penicillium sp. K-6-5 [Kusakaba 1982]
- R-SH + O2 -> R-S-S-R + H2O2; Homo sapiens [Farrell 2005]
- reduced RNase A + O2 -> ?; Rattus norvegicus, Penicillium sp. [Ostrowski 1980, Kusakaba 1982]
- S-methylglutathione + O2 -> ? (enzyme immobilized on microelectrode sensor, low activity); Penicillium sp. [Huang 1994]
- thiophenol + O2 -> diphenyl sulfide (slowly); Penicillium sp. [Kusakaba 1982]

Cofactors:
- FAD (1 mol FAD per mol of enzyme); Rattus norvegicus [Ostrowski 1980]
- FAD (contains 2 mol of FAD per mol of enzyme); Penicillium sp. [Kusakaba 1982]
- FAD (flavoprotein); Aspergillus sp., Penicillium sp., Fusarium sp., Rattus norvegicus [Kusakabe 1983, Ostrowski 1980, Kusakaba 1982, Huang 1994]

Metals and ions:
- AlCl3 (activates slightly); Penicillium sp. [Kusakaba 1982]
- CaCl2 (activates slightly); Penicillium sp. [Kusakaba 1982]
- FeCl2 (activates slightly); Penicillium sp. [Kusakaba 1982]

Activators (+):
- EDTA (activates slightly); Penicillium sp. [Kusakaba 1982]

Inhibitors (-):
- EDTA has no effect on oxidation reaction; Rattus norvegicus, Penicillium sp. [Ostrowski 1980, Kusakaba 1982]
- CuSO4 (slight inhibition); Penicillium sp. [Kusakaba 1982]
- KCl (slight inhibition); Penicillium sp. [Kusakaba 1982]
- KI (1 mM, 65% residual activity); Aspergillus oryzae [Faccio 2010]
- KI (slight inhibition); Penicillium sp. [Kusakaba 1982]
- MgSO4 (1 mM, 55% residual activity); Aspergillus oryzae [Faccio 2010]
- MnSO4 (slight inhibition); Penicillium sp. [Kusakaba 1982]
- Na2SO4 (1 mM, 61% residual activity); Aspergillus oryzae [Faccio 2010]
- NiCl2 (slight inhibition); Penicillium sp. [Kusakaba 1982]
- sodium dodecylsulfate (1 mM, 58% residual activity); Aspergillus oryzae [Faccio 2010]
- thiols (at high concentrations above 20 mM); Rattus norvegicus [Ostrowski 1980]
- Urea (1 mM, 80% residual activity); Aspergillus oryzae [Faccio 2010]
- ZnSO4 (1 mM, complete inhibition); Aspergillus oryzae [Faccio 2010]
- ZnSO4 (complete inhibition at 1 mM); Penicillium sp. [Kusakaba 1982]

KM:
- 0.01 mM for cytochrome c (wild type enzyme); Homo sapiens [Farrell 2005]
- 0.69 mM for glutathione; Penicillium sp. [Kusakaba 1982]
- 0.7 mM for dithiothreitol; Rattus norvegicus [Ostrowski 1980]
- 1.3 mM for dithiothreitol (mutant enzyme C15A); Homo sapiens [Farrell 2005]
- 1.55 mM for D-Cys (pH 7.5, 20°C); Aspergillus oryzae [Faccio 2010]
- 1.7 mM for dithiothreitol (mutant enzyme C15A/C74A/C85A/C124A); Homo sapiens [Farrell 2005]
- 1.7 mM for glutathione (immobilized enzyme on sensor surface out of cellulose acetate); Penicillium sp. [Huang 1994]
- 1.8 mM for dithiothreitol (mutant enzyme C124A); Homo sapiens [Farrell 2005]
- 2 mM for dithiothreitol (mutant enzyme C15A/C124A); Homo sapiens [Farrell 2005]
- 2 mM for dithiothreitol (mutant enzyme C74A/C85A); Homo sapiens [Farrell 2005]
- 2.1 mM for dithiothreitol (wild type enzyme); Homo sapiens [Farrell 2005]
- 2.41 mM for dithiothreitol (pH 7.5, 20°C); Aspergillus oryzae [Faccio 2010]
- 2.78 mM for glutathione (pH 7.5, 20°C); Aspergillus oryzae [Faccio 2010]
- 3.6 mM for L-cysteine; Penicillium sp. [Kusakaba 1982]
- 32 mM for 2-mercaptoethanol; Rattus norvegicus [Ostrowski 1980]
- 4.4 mM for glutathione; Rattus norvegicus [Ostrowski 1980]
- 6.11 mM for L-Cys (pH 7.5, 20°C); Aspergillus oryzae [Faccio 2010]
- 6.7 mM for dithiothreitol; Penicillium sp. [Kusakaba 1982]
- 9.1 mM for L-cysteine; Rattus norvegicus [Ostrowski 1980]
- 9.73 mM for 2-mercaptoethanol (pH 7.5, 20°C); Aspergillus oryzae [Faccio 2010]

kcat:
- 0.83 s-1 for dithiothreitol (mutant enzyme C74A/C85A); Homo sapiens [Farrell 2005]
- 0.867 s-1 for dithiothreitol (mutant enzyme C15A); Homo sapiens [Farrell 2005]
- 0.9 s-1 for dithiothreitol (mutant enzyme C124A); Homo sapiens [Farrell 2005]
- 0.95 s-1 for dithiothreitol (mutant enzyme C15A/C124A); Homo sapiens [Farrell 2005]
- 1.1 s-1 for dithiothreitol (wild type enzyme); Homo sapiens [Farrell 2005]
- 1.25 s-1 for dithiothreitol (mutant enzyme C15A/C74A/C85A/C124A); Homo sapiens [Farrell 2005]
- 309000 s-1 for dithiothreitol (pH 7.5, 20°C); Aspergillus oryzae [Faccio 2010]
- 3600000 s-1 for glutathione (pH 7.5, 20°C); Aspergillus oryzae [Faccio 2010]
- 4.5 s-1 for cytochrome c (wild type enzyme); Homo sapiens [Farrell 2005]
- 50-100 s-1 for 2-mercaptoethanol (pH 7.5, 20°C); Aspergillus oryzae [Faccio 2010]
- 52300 s-1 for L-Cys (pH 7.5, 20°C); Aspergillus oryzae [Faccio 2010]
- 5950 s-1 for D-Cys (pH 7.5, 20°C); Aspergillus oryzae [Faccio 2010]

kcat/KM:
- 128000 mM-1 s-1 for dithiothreitol (pH 7.5, 20°C); Aspergillus oryzae [Faccio 2010]
- 1290000 mM-1 s-1 for glutathione (pH 7.5, 20°C); Aspergillus oryzae [Faccio 2010]
- 3840 mM-1 s-1 for D-Cys (pH 7.5, 20°C); Aspergillus oryzae [Faccio 2010]
- 515000 mM-1 s-1 for 2-mercaptoethanol (pH 7.5, 20°C); Aspergillus oryzae [Faccio 2010]
- 8560 mM-1 s-1 for L-Cys (pH 7.5, 20°C); Aspergillus oryzae [Faccio 2010]

Specific activity:
- 272 µmol/min/mg; Penicillium sp. [Kusakaba 1982]

Localisation:
- extracellular; Aspergillus sp., Penicillium sp., Fusarium sp. [Kusakabe 1983, Kusakaba 1982]
- intracellular; Penicillium sp. [Kusakaba 1982]

Source tissue:
- seminal vesicle; Rattus norvegicus [Ostrowski 1980]

Post-translational modification:
- glycoprotein (sequence contains six potential N-glycosylation site. Deglycosylation reduces the molecluar mass to 40000 Da); Aspergillus oryzae [Faccio 2010]

Variants:
- C124A (reduced activity compared to wild type enzyme); Homo sapiens [Farrell 2005]
- C15A (reduced activity compared to wild type enzyme); Homo sapiens [Farrell 2005]
- C15A/C124A (reduced activity compared to wild type enzyme); Homo sapiens [Farrell 2005]
- C15A/C74A/C85A/C124A (reduced activity compared to wild type enzyme); Homo sapiens [Farrell 2005]
- C74A/C85A (reduced activity compared to wild type enzyme); Homo sapiens [Farrell 2005]

Subunits:
- x * 45000, SDS-PAGE, x * 43959, mass spectrometry; Aspergillus oryzae [Faccio 2010]
- dimer (2 * 47000, SDS-PAGE); Penicillium sp. [Kusakaba 1982]
- dimer (disulfide-bridged dimer (linked via C15-C124) with two free cysteine residues (C74 and 85) per monomer); Homo sapiens [Farrell 2005]
- dimer 2 * 14000, SDS-PAGE, after centrifugation of infected cell extracts in glycerol gradients; African swine fever virus [Rodriguez 2006]
- monomer (1 * 66000, SDS-PAGE); Rattus norvegicus [Ostrowski 1980]
- monomer 1 * 14000, SDS-PAGE, in the infected cell; African swine fever virus [Rodriguez 2006]

Molecular weight:
- 14000 SDS-PAGE; African swine fever virus [Rodriguez 2006]
- 28000 SDS-PAGE; African swine fever virus [Rodriguez 2006]
- 43959 Da (x * 45000, SDS-PAGE, x * 43959, mass spectrometry); Aspergillus oryzae [Faccio 2010]
- 45000 Da (x * 45000, SDS-PAGE, x * 43959, mass spectrometry); Aspergillus oryzae [Faccio 2010]
- 47000 Da (2 * 47000, SDS-PAGE); Penicillium sp. [Kusakaba 1982]
- 66000 Da (gel filtration); Rattus norvegicus [Ostrowski 1980]
- 95000 Da (gel filtration); Penicillium sp. [Kusakaba 1982]

pH optimum:
- 7 (substrate dithioerythritol); Rattus norvegicus [Ostrowski 1980]
- 7-7.8; Penicillium sp. [Kusakaba 1982]
- 8; Aspergillus oryzae [Faccio 2010]

pH range:
- 3.8-11 (enzyme immobilized on microsensor surface out of cellulose acetate); Penicillium sp. [Huang 1994]
- 5-10 (minimal activity below pH 5.0, active at least up to pH 10.0); Rattus norvegicus, Penicillium sp. [Ostrowski 1980, Kusakaba 1982]
- 6.2-8.8 (sharp decline in activity below pH 6.2 and above pH 8.8); Penicillium sp. [Kusakaba 1982]

Temperature optimum:
- 25 °C (assay at); Rattus norvegicus [Ostrowski 1980]
- 25 °C (assay with immobilized enzyme on microsensor); Penicillium sp. [Compagnone 1993]
- 30 °C (assay at); Penicillium sp. [Kusakaba 1982]

pH stability:
- 4-8 (24 h, more than 80% of initial activity); Aspergillus oryzae [Faccio 2010]
- 5.2-8.6 (45°C, 30 min); Penicillium sp. [Kusakaba 1982]

Thermal stability:
- 40 °C (24 h, more than 70% of initial activity); Aspergillus oryzae [Faccio 2010]
- 50 °C (1 h, 40% of initial activity); Aspergillus oryzae [Faccio 2010]
- 55 °C (30 min, no loss of activity); Penicillium sp. [Kusakaba 1982]
- 57 °C (melting temperature); Aspergillus oryzae [Faccio 2010]
- 60 °C (3.5 min, 50% loss of activity); Rattus norvegicus [Ostrowski 1980]
- 75 °C (30 min, complete loss of activity); Penicillium sp. [Kusakaba 1982]

Stability:
- after 36 measurements with enzyme immobilized on microelectrode sensor loss of 30% activity; Penicillium sp. [Huang 1994]
- after 50 measurements with enzyme immobilized on microelectrode sensor loss of 50% activity; Penicillium sp. [Compagnone 1993]

Storage:
- -20°C, 0.1 M, potassium phosphate buffer, pH 7.4, 6 months; Penicillium sp. [Kusakaba 1982]
- 4°C, pH 6.5, phosphate buffer, immobilized enzyme on microelectrode sensor, loss of 20% activity, 60 days; Penicillium sp. [Compagnone 1993]
- 4°C, phosphate buffered saline, immobilized enzyme on microelectrode sensor, loss of 20% activity, 68 days; Penicillium sp. [Huang 1994]

Cloning:
- expressed in Escherichia coli; Homo sapiens [Farrell 2005]
- expressed in Escherichia coli strain XL-1; African swine fever virus [Rodriguez 2006]
- expression in Trichoderma reesei; Aspergillus oryzae [Faccio 2010]

Purification:
- gel filtration; Homo sapiens [Farrell 2005]
- glutathione-Sepharose 4B column chromatography; African swine fever virus [Rodriguez 2006]
- recombinant protein; Aspergillus oryzae [Faccio 2010]

Renaturation:
- in 8M urea; Homo sapiens [Farrell 2005]

Application:
- analysis (development of a glutathione micro-enzyme sensor for amperometric detection in vivo, immobilization of enzyme on microelectrode tips); Penicillium sp. [Huang 1994]
- analysis (development of amperometric glutathione electrodes with immobilized enzyme for detection of H2O2); Penicillium sp. [Compagnone 1993]
- analysis (development of an amperometric biosensor for determination of glutathione, by immobilizing covalently a glutathione oxidase onto the surface of gold coated magnetic nanoparticles modified Pt electrode. The electrode shows maximum response within 4 s, when polarizes at +0.4 V, pH 7.0 and 25°C. There is a linear relationship between electrode response and glutathione concentrations in the range 5.0-4000 microM with a detection limit of 0.1 microM. The biosensor shows 50% loss in its initial activity after its 150 uses over a period 4 months. Glutathione concentration in hemolysated erythrocytes as measured by the present biosensor is 2.8 mM in apparently healthy persons); unidentified [Chauhan 2012]
- medicine (ALT-2074, a catalytic mimic of glutathione oxidase, inhibits human cytochrome P450 3A isoforms in vitro); Homo sapiens [Greenblatt 2009]

Names used:
- flavin adenine dinucleotide-linked sulfhydryl oxidase; African swine fever virus [Rodriguez 2006]
- flavin-dependent sulfhydryl oxidase; Homo sapiens [Farrell 2005]
- flavin-linked sulfhydryl oxidase; Homo sapiens [Farrell 2005]
- protein pB119L; African swine fever virus [Rodriguez 2006]
- Sox1; Aspergillus oryzae [Faccio 2010]

References:
[Kusakabe 1983] Kusakabe, H.; Midorikawa, Y.; Kuninaka, A.; Yoshino, H. Distribution of extracellular oxygen related enzymes in molds (1983), Agric. Biol. Chem., 47, 1385-1387.
[Ostrowski 1980] Ostrowski, M.C.; Kistler, W.S. Properties of a flavoprotein sulfhydryl oxidase from rat seminal vesicle secretion (1980), Biochemistry, 19, 2639-2645.
[Kusakaba 1982] Kusakaba, H.; Kuninaka, A.; Yoshino, H. Purification and properties of a new enzyme, glutathione oxidase from Penicillium sp. K-6-5 (1982), Agric. Biol. Chem., 46, 2057-2067.
[Huang 1994] Huang, Z.; Villarta-Snow, R.L.; Lubrano, G.J.; Guilbault, G.G. Glutathione amperometric enzyme microsensor (1994), Anal. Lett., 27, 263-271.
[Compagnone 1993] Compagnone, D.; Federici, G.; Scarciglia, L.; Palleschi, G. Amperometric glutathione electrodes (1993), Biosens. Bioelectron., 8, 257-263.
[Farrell 2005] Farrell, S.R.; Thorpe, C. Augmenter of liver regeneration: a flavin-dependent sulfhydryl oxidase with cytochrome c reductase activity (2005), Biochemistry, 44, 1532-1541.
[Rodriguez 2006] Rodriguez, I.; Redrejo-Rodriguez, M.; Rodriguez, J.M.; Alejo, A.; Salas, J.; Salas, M.L. African swine fever virus pB119L protein is a flavin adenine dinucleotide-linked sulfhydryl oxidase (2006), J. Virol., 80, 3157-3166.
[Greenblatt 2009] Greenblatt, D.J.; Peters, D.E.; Oleson, L.E.; Harmatz, J.S.; MacNab, M.W.; Berkowitz, N.; Zinny, M.A.; Court, M.H. Inhibition of oral midazolam clearance by boosting doses of ritonavir, and by 4,4-dimethyl-benziso-(2H)-selenazine (ALT-2074), an experimental catalytic mimic of glutathione oxidase (2009), Br. J. Clin. Pharmacol., 68, 920-927.
[Faccio 2010] Faccio, G.; Kruus, K.; Buchert, J.; Saloheimo, M. Secreted fungal sulfhydryl oxidases: Sequence analysis and characterisation of a representative flavin-dependent enzyme from Aspergillus oryzae (2010), BMC Biochem., 11, 31.
[Chauhan 2012] Chauhan, N.; Narang, J.; Meena, J.; Pundir, C.S. An amperometric glutathione biosensor based on chitosan-iron coated gold nanoparticles modified Pt electrode (2012), Int. J. Biol. Macromol., 51, 879-886.